A biosynthetic gene cluster
Organism: Mycobacterium avium subsp. hominissuis A5 (NCBI taxon 1160711)
Biosynthetic class: saccharide
Locus: AY130970.1
Annotation: completeness unknown, quality questionable.

Genes, in cluster order
- mtfB (AAN05754.1; 171 aa, + strand): methyltransferase MtfB
- gtfA (AAN05755.1; 426 aa, + strand): glycosyltransferase GtfA. predicted role: biosynthetic, additional; domains Glyco_transf_28
- rtfA (AAN05756.1; 428 aa, + strand): rhamnosyltransferase RtfA. predicted role: biosynthetic, additional; domains Glyco_transf_28
- mtfC (AAN05757.1; 266 aa, + strand): methyltransferase MtfC
- mtfD (AAN05758.1; 272 aa, + strand): methyltransferase MtfD
- dhgA (AAN05759.1; 259 aa, + strand): dehydrogenase DhgA. predicted role: biosynthetic, additional; domain order PKS_KR
- gtfB (AAN05760.1; 418 aa, - strand): glycosyltransferase GtfB. predicted role: biosynthetic, additional; domains Glyco_transf_28
- AAN05761.1 (225 aa, - strand): hypothetical protein
- AAN05770.1 (108 aa, + strand): unknown
- AAN05771.1 (111 aa, + strand): unknown
- AAN05772.1 (349 aa, - strand): unknown
- gtfTB (AAN05762.1; 355 aa, - strand): glycosyltransferase GtfTB. predicted role: biosynthetic, additional; domains Glycos_transf_2
- AAN05773.1 (94 aa, - strand): unknown
- hlpA (AAN05763.1; 324 aa, - strand): hemolytic protein HlpA
- mdhtA (AAN05764.1; 340 aa, + strand): GDP-D-mannose-dehydratase MdhtA. predicted role: biosynthetic, additional; domains RmlD_sub_bind
- merA (AAN05765.1; 326 aa, + strand): GDP-6-deoxy-4-keto-D-mannose-3-5-epimerase-4- reductase MerA. predicted role: biosynthetic, additional; domains RmlD_sub_bind
- AAN05766.1 (100 aa, + strand): unknown
- AAN05774.1 (186 aa, + strand): unknown
- int (AAN05767.1; 472 aa, + strand): integrase
- gp42 (AAN05768.1; 77 aa, + strand): Gp42
- AAN05775.1 (219 aa, + strand): unknown
- mhp (AAN05769.1; 272 aa, - strand): major head protein Mhp
- AAN05776.1 (120 aa, - strand): unknown
- AAN05777.1 (197 aa, - strand): unknown
- AAN05778.1 (142 aa, - strand): unknown
- AAN05779.1 (87 aa, - strand): unknown

References: PMID 12458173

This cluster makes glycopeptidolipid (MIBiG BGC0000769).

Compounds
- glycopeptidolipid